Organism: Homo sapiens

Regulation collected from pathway and interaction resources:
1. HIPK2 (Homeodomain-interacting protein kinase 2) acts on [this gene product] [ACSN, PhosphoPoint, PhosphoSite, SPIKE; PMID 14567915, 15082531, 15526030, 15708980, 17666529, 18974774, 20307497, 21118996, 21285352, 22236966, 19956621, 24270405, 15896780]
2. HES1 (Transcription factor HES-1) activates [this gene product] [BioGRID, HINT, HPRD, LMPID, Wang; PMID 24270405, 18611861, 33961781, 8687460, 12972610]
3. CSNK2A1 (Casein kinase II subunit alpha) activates [this gene product] [ACSN, PhosphoNetworks, PhosphoSite, SIGNOR, iPTMnet, phosphoELM; PMID 15367661, 20558317, 20976471, 22354967]
4. LEF1 (Lymphoid enhancer-binding factor 1) activates [this gene product] [HINT, HPRD, Lit-BM-17, SPIKE, SignaLink3, Wang; PMID 15768032, 9751710, 17145710, 23331499]
5. CDK1 (Cyclin-dependent kinase 1) acts on [this gene product] [HPRD, PhosphoPoint, SPIKE; PMID 12397081, 16189514]
6. HDAC1 (Histone deacetylase 1) activates [this gene product] [HINT, Wang; PMID 19101520, 22439931]
7. PHF12 (PHD finger protein 12) activates [this gene product] [SIGNOR; PMID 11390640]
8. Signalling regulators without a cited paper, each inhibits [this gene product]: CAMK2D, NLK [Wang]
9. Signalling regulators without a cited paper, each activates [this gene product]: CREBBP, HDAC9 [Cui2007, Wang]; CSNK1A1, FZD1, LRP6, WNT1 [Wang]
10. CTNNB1 (Catenin beta-1) induces transcription of [this gene product] [TFactS; PMID 12095419]
11. FOXA1 (Hepatocyte nuclear factor 3-alpha) regulates transcription of [this gene product] [ENCODE-proximal, PAZAR, ReMap, DoRothEA confidence B; PMID 21572391]
12. FOXP3 (Forkhead box protein P3) regulates transcription of [this gene product] [HTRIdb; PMID 20554955]
13. HHEX (Hematopoietically-expressed homeobox protein HHEX) induces transcription of [this gene product] [ExTRI, ReMap, TRRUST, DoRothEA confidence B; PMID 15187083]
14. hsa-miR-657 targets the mRNA of [this gene product] [miRTarBase; PMID 23175432]
15. Phosphorylation at Ser239 by CSNK2A1 [KEA, PhosphoNetworks, PhosphoSite, SIGNOR, phosphoELM; PMID 15367661]; HIPK2 [PhosphoSite]
16. Phosphorylation at Ser253 by CSNK2A1 [PhosphoSite, SIGNOR; PMID 22354967]
17. Phosphorylation at Ser286 by HIPK2 [PhosphoSite]
18. Phosphorylation at Ser289 by HIPK2 [PhosphoSite]
19. Binding partners, no direction known: ARL3 [HPRD, SPIKE; PMID 16169070]; ARL4D [HPRD, SPIKE; PMID 16169070]; ATN1 [HPRD, SPIKE; PMID 16169070, 16713569]; BTBD2 [HPRD, SPIKE; PMID 16169070]; CCL18 [HPRD, InnateDB, SPIKE; PMID 16169070]; CDKN2C [HPRD, SPIKE; PMID 16169070]; CELF3 [HPRD, SPIKE; PMID 16169070, 16713569]; CRCT1 [HPRD, SPIKE; PMID 16169070]; CTBP1 [Cui2007, Wang]; DAZAP2 [HPRD, IntAct, Lit-BM-17, SPIKE; PMID 16169070, 20211142, 21900206, 16713569]; DLEU1 [HPRD, SPIKE; PMID 16169070]; EIF2S2 [HPRD, SPIKE; PMID 16169070]; EN1 [BioGRID, HINT; PMID 16571670, 18611861, 33961781]; ERH [HPRD, SPIKE; PMID 16169070]; FOXA2 [HINT, HPRD, SPIKE; PMID 10748198]; FOXG1 [HINT, HPRD; PMID 11238932, 18611861, 24356439]; FUBP1 [HPRD, SPIKE; PMID 16169070]; FXYD6 [HPRD, SPIKE; PMID 16169070]; GSTM4 [HPRD, SPIKE; PMID 16169070]; HES6 [HINT, HPRD, Lit-BM-17; PMID 11551980, 33961781]; HHEX [HPRD, Lit-BM-17, SPIKE; PMID 15187083]; HLA-DQA1 [HPRD, SPIKE; PMID 16169070]; HMGB1 [HPRD, SPIKE; PMID 11748221, 16189514]; HNF1A [HPRD, Wang; PMID 10209158]; HSPE1 [HPRD, SPIKE; PMID 16169070]; MPHOSPH6 [HPRD, SPIKE; PMID 16169070]; PAFAH1B3 [HPRD, SPIKE; PMID 16169070]; PCDHA4 [HPRD, SPIKE; PMID 16169070]; PEX2 [HPRD, SPIKE; PMID 16169070]; PFN1 [HPRD, SPIKE; PMID 16169070]
20. Binding partners, no direction known: POLB [HPRD, SPIKE; PMID 16169070]; POLE2 [HPRD, SPIKE; PMID 16169070]; PRDM1 [BioGRID, HPRD, SPIKE; PMID 9887105, 16713569]; PSMD11 [HPRD, SPIKE; PMID 16169070]; RNF10 [HPRD, SPIKE; PMID 16169070]; RPA2 [HPRD, SPIKE; PMID 16169070]; RUNX3 [HPRD, Lit-BM-17, SPIKE; PMID 9751710, 17145710]; SAT1 [HPRD, SPIKE; PMID 16169070]; SERPINB9 [HPRD, SPIKE; PMID 16169070]; SIX1 [HPRD, SPIKE; PMID 12441302, 16189514]; SMAD4 [Cui2007, Wang]; SNRPG [HPRD, SPIKE; PMID 16169070]; TCF3 [HINT, Wang; PMID 18611861, 24596249]; TCF4 [Lit-BM-17, Wang; PMID 24596249]; TK1 [HPRD, Lit-BM-17, SPIKE; PMID 16169070, 21900206]; [this gene product] [HINT, HPRD, IntAct, Lit-BM-17; PMID 12057191, 16762837, 24596249, 28326635, 9874198, 22354967]; TLE2 [HINT, HPRD, Lit-BM-17, SPIKE; PMID 33961781, 9874198, 16189514]; TLE5 [HINT, IntAct, SPIKE, Wang; PMID 17353931, 33961781, 17145710]; TLX3 [HINT, Lit-BM-17; PMID 19250647, 20211142]; UTY [HPRD, Lit-BM-17; PMID 9854018]; ZFP64 [HPRD, SPIKE; PMID 16169070]

Intercellular roles and location: intracellular
SignaLink pathways: WNT

Target: TLE1
Identifier: Q04724
Protein name: Transducin-like enhancer protein 1